Purine nucleotide biosynthesis in Actinobacillus pleuropneumoniae serotype 3 (strain JL03)

Class: Purine metabolism

Regulator: HTH-type transcriptional repressor PurR, gene purR (APJL_0826), UniProt B0BP99
  Function: Is the main repressor of the genes involved in the de novo synthesis of purine nucleotides, regulating purB, purC, purEK, purF, purHD, purL, purMN and guaBA expression. PurR is allosterically activated to bind its cognate DNA by binding the purine corepressors, hypoxanthine or guanine, thereby effecting transcription repression.
